PAPA NONOate
Homo sapiens, Comparative Toxicogenomics Database, MeSH C112653

PAPA NONOate affects the localization of protein:
- CFTR (PMID 15994425)

Effects on cell and tissue processes:
- [PAPA NONOate co-treated with 2,3-dimethoxy-1,4-naphthoquinone] results in increased apoptotic process, in Cells, Cultured, Respiratory System, Epithelial Cells (PMID 17498692)
